RHEA:33019: beta-lysine N(6)-acetyltransferase

Enzyme classification: EC 2.3.1.264, beta-lysine N(6)-acetyltransferase
Equation: (3S)-3,6-diaminohexanoate + acetyl-CoA = (3S)-6-acetamido-3-aminohexanoate + CoA + H(+)
Left side:
- (3S)-3,6-diaminohexanoate [(3S)-3,6-diammoniohexanoate]: CHEBI:57434; formula C6H15N2O2, charge 1; SMILES [NH3+]CCC[C@H]([NH3+])CC(=O)[O-]
- acetyl-CoA [acetyl-CoA(4−)]: CHEBI:57288; formula C23H34N7O17P3S, charge -4; SMILES CC(=O)SCCNC(=O)CCNC(=O)[C@H](O)C(C)(C)COP(=O)([O-])OP(=O)([O-])OC[C@H]1O[C@@H](n2cnc3c(N)ncnc32)[C@H](O)[C@@H]1OP(=O)([O-])[O-]
Right side:
- (3S)-6-acetamido-3-aminohexanoate [(S)-6-acetamido-3-aminohexanoic acid zwitterion]: CHEBI:137165; formula C8H16N2O3, charge 0; SMILES CC(=O)NCCC[C@H]([NH3+])CC(=O)[O-]
- CoA [coenzyme A(4−)]: CHEBI:57287; formula C21H32N7O16P3S, charge -4; SMILES CC(C)(COP(=O)([O-])OP(=O)([O-])OC[C@H]1O[C@@H](n2cnc3c(N)ncnc32)[C@H](O)[C@@H]1OP(=O)([O-])[O-])[C@@H](O)C(=O)NCCC(=O)NCCS
- H(+) [hydron]: CHEBI:15378; formula H, charge 1; SMILES [H+]
Reaction SMILES (left to right): [NH3+]CCC[C@H]([NH3+])CC(=O)[O-].CC(=O)SCCNC(=O)CCNC(=O)[C@H](O)C(C)(C)COP(=O)([O-])OP(=O)([O-])OC[C@H]1O[C@@H](N2C=NC3=C2N=CN=C3N)[C@H](O)[C@@H]1OP(=O)([O-])[O-]>>CC(=O)NCCC[C@H]([NH3+])CC(=O)[O-].CC(C)(COP(=O)([O-])OP(=O)([O-])OC[C@H]1O[C@@H](N2C=NC3=C2N=CN=C3N)[C@H](O)[C@@H]1OP(=O)([O-])[O-])[C@@H](O)C(=O)NCCC(=O)NCCS.[H+]
Status: approved, chemically balanced.
Cross-references: MetaCyc RXN-18530; KEGG R11701

Enzymes curated in Swiss-Prot (3 proteins, 3 organisms):
- Bacillus subtilis (strain 168): yodP, N-acetyltransferase YodP (O34895; experimental; PMID:21538109)
- Methanococcus maripaludis (strain DSM 14266 / JCM 13030 / NBRC 101832 / S2 / LL): ablB, Beta-lysine N(6)-acetyltransferase (Q6LYX3; experimental; PMID:14532061)
- Methanosarcina mazei (strain ATCC BAA-159 / DSM 3647 / Goe1 / Go1 / JCM 11833 / OCM 88) (Methanosarcina frisia): ablB, Beta-lysine N(6)-acetyltransferase (Q8PYC8; experimental; PMID:14532061)

Literature: PMID:21538109, PMID:14532061
